oxybenzone
Chrysemys picta, Comparative Toxicogenomics Database, MeSH C005290

Interactions in context:
- oxybenzone inhibits the reaction [[6-fluorotestosterone co-treated with Norgestrel] binds to and results in increased activity of AR protein] (PMID 33049310)
- oxybenzone binds to and results in increased activity of ESR1 protein (PMID 33049310)
